TauR regulon
Ralstonia eutropha JMP134, RegPrecise 3

Biological process: Taurine utilization
Effector: Taurine
Regulator family: GntR/MocR
Regulator locus tag: Reut_B3752
Regulog: TauR - Ralstonia
Regulator type: Transcription factor
Size: 5 genes in 2 operons
Method: comparative genomics reconstruction; positions are relative to the first gene's start codon

Regulated operons:
Operon tauA-tauB-tauC
  Site: CTGGACCCAA-(13)-CTGGCACTAA at -289 (score 8.9)
  tauA (Reut_A1472): Taurine-binding periplasmic protein TauA
  tauB (Reut_A1471): Taurine transport ATP-binding protein TauB
  tauC (Reut_A1470): Taurine transport system permease protein TauC
Operon tauX-tauY
  Site: CTGGCCCAAG-(13)-CTGGTCCTAC at -148 (score 9.5)
  tauX (Reut_B3751): Putative small subunit of taurine dehydrogenase
  tauY (Reut_B3750): Taurine dehydrogenase, large subunit
